Fumarate hydratase class I, anaerobic (fumB, b4122, UniProt P14407); also called Fumarase

Organism: Escherichia coli K-12 MG1655
EC: 4.2.1.2, 4.2.1.81
General function: Involved in lyase activity
Specific function: It functions in the generation of fumarate for use as an anaerobic electron acceptor

Reactions
D-tartrate => Water + Oxalacetic acid (PMID 21988831)
Fumaric acid + Water => L-Malic acid

Metabolites
Fumaric acid; L-Malic acid; Oxalacetic acid; Water

Gene Ontology
Function: carbon-oxygen lyase activity; catalytic activity; fumarate hydratase activity; hydro-lyase activity; lyase activity
Process: cellular metabolic process; generation of precursor metabolites and energy; metabolic process

References
PMID 2656658, PMID 9278503, PMID 7610040, PMID 16738553, PMID 18723842